Relations of Homo sapiens TUBA8 in Comparative Toxicogenomics Database, through Pathway Commons
This database curates links between chemicals and genes. Its gene-to-gene pairs are inferred by rule, often only because both genes are linked to the same chemical, so the cited papers may not show a direct effect.

TUBA8 has its expression controlled by INS [PMID 28628672].
TUBA8 is affected by 17beta-estradiol [PMID 31614463]; 2,2',4,4'-Tetrabromodiphenyl ether [PMID 31675489]; 2,4,6-tribromophenol [PMID 31675489]; 2,4-dibromophenyl 2,4,6-tribromophenyl ether [PMID 31675489]; 3,3',5,5'-tetrabromobisphenol A [PMID 31675489]; 3-isobutyl-1-methyl-7H-xanthine [PMID 28628672]; 5-fluorouracil [PMID 17039268]; Arsenic [PMID 19818359]; Arsenic Trioxide [PMID 22521957]; S-(1,2-dichlorovinyl)-L-cysteine [PMID 35811015]; all-trans-retinoic acid [PMID 33167477]; benzo[a]pyrene [PMID 20064835, 22228805, 27901495]; bisphenol A [PMID 27156127, 28628672, 31675489]; butanal [PMID 26079696]; cobalt dichloride [PMID 19320972]; cocaine [PMID 20948987]; decabromodiphenyl ether [PMID 31675489]; dexamethasone [PMID 28628672]; doxorubicin [PMID 29803840]; indometacin [PMID 28628672]; lipopolysaccharide [PMID 35811015]; sunitinib [PMID 31533062]; urethane [PMID 28818685]; valproic acid [PMID 29154799].
TUBA8 is in a complex with ESR1.